Reactions recorded in ECMDB (Escherichia coli K-12 MG1655)

Undecaprenyl phosphate alpha-L-Ara4N + 2,3,2'3'-Tetrakis(3-hydroxytetradecanoyl)-D-glucosaminyl-1,6-beta-D-glucosamine 1,4'-bisphosphate <=> Lipid IIA + Di-trans,poly-cis-undecaprenyl phosphate (R09773)
Undecaprenyl phosphate alpha-L-Ara4N + Di[3-deoxy-D-manno-octulosonyl]-lipid IV(A) <=> alpha-Kdo-(2->4)-alpha-Kdo-(2->6)-[4-P-L-Ara4N]-lipid IVA + Di-trans,poly-cis-undecaprenyl phosphate (R09774)
3-Oxo-5,6-dehydrosuberyl-CoA semialdehyde + NADP + Water <=> 3-Oxo-5,6-dehydrosuberyl-CoA + NADPH + Hydrogen ion (R09820; PMID 22102590)
2-Oxepin-2(3H)-ylideneacetyl-CoA + Water <=> 3-Oxo-5,6-dehydrosuberyl-CoA semialdehyde (R09836; PMID 22102590)
2-(1,2-Epoxy-1,2-dihydrophenyl)acetyl-CoA <=> 2-Oxepin-2(3H)-ylideneacetyl-CoA (R09837; PMID 22102590)
Phenylacetyl-CoA + Oxygen + NADPH + Hydrogen ion <=> 2-(1,2-Epoxy-1,2-dihydrophenyl)acetyl-CoA + Water + NADP (R09838; PMID 22102590)
Phenylacetyl-CoA + Water <=> Benzeneacetic acid + Coenzyme A (R09840)
Uracil + FMNH + Oxygen <=> Ureidoacrylate peracid + Flavin Mononucleotide (R09936)
Ureidoacrylate peracid + Water <=> Peroxyaminoacrylate + Carbamic acid (R09947)
Ureidoacrylate + Water <=> 3-Aminoacrylate + Carbamic acid (R09980)
Peroxyaminoacrylate <=> 3-Aminoacrylate (R09982)
3-Aminoacrylate + Water <=> Malonic semialdehyde + Ammonia (R09983)
6-Carboxy-5,6,7,8-tetrahydropterin <=> 7-Carboxy-7-carbaguanine + Ammonia + 7-Deaza-7-carboxyguanine (R10002)
2-Octaprenylphenol + Oxygen + NADPH + Hydrogen ion => 2-Octaprenyl-6-hydroxyphenol + Water + NADP (R04987)
Water + Deoxyadenosine => Ammonia + Deoxyinosine (R02556)
D-Ribulose + Adenosine triphosphate => Hydrogen ion + D-Ribulose-1-phosphate + ADP
Butyryl-ACP (n-C4:0ACP) + Hydrogen ion + Malonyl-[acyl-carrier protein] => 3 -Oxohexanoyl-[acyl-carrier protein] + acyl carrier protein + Carbon dioxide (PMID 21988831)
NAD + Glycine + Tetrahydrofolic acid => Hydrogen ion + 5,10-Methylene-THF + Ammonia + Carbon dioxide + NADH (R01221)
an oxidized electron acceptor + L-Lactic acid => a reduced electron acceptor + Pyruvic acid
4,5-Dihydroxy-2,3-pentanedione => (2R,4S)-2-methyl-2,4-dihydroxydihydrofuran-3-one
4,5-Dihydroxy-2,3-pentanedione => (2S,4S)-2-methyl-2,4-dihydroxydihydrofuran-3-one
(2R,4S)-2-methyl-2,4-dihydroxydihydrofuran-3-one + Water => (2R,4S)-2-Methyl-2,3,3,4-tetrahydroxytetrahydrofuran
Decanoyl-ACP (n-C10:0ACP) + Hydrogen ion + Malonyl-[acyl-carrier protein] => 3 -Oxododecanoyl-[acyl-carrier protein] + acyl carrier protein + Carbon dioxide (PMID 21988831)
(2S,4S)-2-methyl-2,4-dihydroxydihydrofuran-3-one + Water => (2S,4S)-2-methyl-2,3,3,4-tetrahydroxytetrahydrofuran
Glucose 1-phosphate => beta-D-Glucose 1-phosphate
4-(2-aminophenyl)-2,4-dioxobutanoate => kynurenate + Water + Hydrogen ion
an oxidized electron acceptor + Ascorbic acid + Hydrogen ion => a reduced electron acceptor + monodehydroascorbate
Guanosine triphosphate + hydroxyl radical => Hydrogen ion + 8-oxo-GTP
dGTP + hydroxyl radical => Hydrogen ion + 8-oxo-dGTP
Ammonia + Water <=> Ammonium + OH-
Hydrogen ion + Malonyl-[acyl-carrier protein] + Palmitoyl-ACP (n-C16:0ACP) => 3 -Oxooctadecanoyl-[acyl-carrier protein] + acyl carrier protein + Carbon dioxide (PMID 21988831)
2-Oxo-4-methylthiobutanoic acid + hydroxyl radical => Hydrogen ion + ethylene + methanethiol + Carbon dioxide
Hydrogen ion + Hydrogen peroxide + Iron => hydroxyl radical + OH- + Fe3+
Oxygen + Iron => Superoxide anion + Fe3+
NADH + Water => (S)-NADHX
NADH + Water => (R)-NADHX
dehydroascorbate (bicyclic form) => 2,3-Diketo-L-gulonate + Hydrogen ion
L-dehydro-ascorbate + Water => dehydroascorbate (bicyclic form)
dehydroascorbate (bicyclic form) + Hydrogen peroxide => L-threonate + Oxalic acid + Hydrogen ion
Selenite + Glutathione + Hydrogen ion => Selenodiglutathione + Glutathione disulfide + Water
dehydroascorbate (bicyclic form) => cyclic-2,3-O-oxalyl-L-threonate + Hydrogen ion
2,3-Diketo-L-gulonate => 2-carboxy-L-xylonolactone
2-carboxy-L-xylonolactone + Water => 2-carboxy-L-threo-pentonate + Hydrogen ion
Dehydroglycine + Water => Glyoxylic acid + Ammonia
Formaldehyde + Tetrahydrofolic acid => 5,10-Methylene-THF + Water
Pyruvic acid + hydroxylamine => pyruvic oxime + Water
Ascorbic acid + Hydrogen peroxide => monodehydroascorbate + Water
monodehydroascorbate + Hydrogen ion => Ascorbic acid + L-dehydro-ascorbate
L-Alanine <=> D-Alanine (R00401; PMID 22102590, 21988831)
a 2(R)-hydroperoxy fatty acid + Hydrogen ion => a fatty aldehyde + Carbon dioxide + Water
(S)-2-acetolactate + an oxidized electron acceptor + Hydrogen ion => diacetyl + Carbon dioxide + a reduced electron acceptor
4-Aminobutyraldehyde => 1-Pyrroline + Water
2-Hydroxy-2,4-pentadienoate => 2-oxopent-4-enoate
Hydrogen ion + coumarinate => coumarin + Water
Hydrogen ion + Sulfite <=> bisulfite
2-Amino-3-oxo-4-phosphonooxybutyrate + Hydrogen ion => 1-Amino-propan-2-one-3-phosphate + Carbon dioxide
two linked disacharide tetrapeptide and tripeptide murein units (uncrosslinked, middle of chain) => N-Acetyl-D-glucosamine(anhydrous)N-Acetylmuramyl-tripeptide + N-Acetyl-D-glucosamine(anhydrous)N-Acetylmuramyl-tetrapeptide (PMID 21988831)
S-Adenosylmethionine + a [protein]-L-glutamine => Hydrogen ion + S-Adenosylhomocysteine + a [protein]-N5-methyl-L-glutamine
Enterochelin + Water => Hydrogen ion + 2,3-Dihydroxybenzoylserine
a tRNA uridine34 + a [TusE sulfur carrier protein]-S-sulfanylcysteine + Adenosine triphosphate => a tRNA 2-thiouridine34 + a [TusE sulfur carrier protein]-L-cysteine + Adenosine monophosphate + Pyrophosphate